Pathway figure: Allosteric inhibition reveals SHP2-mediated tumor immunosuppression in colon cancer by single-cell transcriptomics
Paper: Allosteric inhibition reveals SHP2-mediated tumor immunosuppression in colon cancer by single-cell transcriptomics. Jian Gao, et al. Acta Pharm Sin B. 2022 Jan;12(1):149-166. PMC8802865, F10
Text mining of the figure suggests these Homo sapiens genes: TAM, CGAS, IRF3, TBK1

Caption: The graphic illustration of the mechanism of SHP2-mediated tumor immunosuppression in colon cancer defined by single-cell RNA sequencing. All cell types of tumor microenvironment (TME) from murine MC38 xenograft tumors upon SHP099 treatment were investigated by single-cell transcriptomics. SHP2 negatively regulates type I interferon signaling by preventing STING–TBK1–IRF3 signaling pathway in tumor-associated macrophages. SHP2 allosteric inhibition remolds the anti-tumor TME, indicating that SHP2 is a promising target for colon cancer immunotherapy.
